An enzyme

## Reaction
- 2'''-acetyl-6'''-deamino-6'''-hydroxyneomycin C + H2O = 6'''-deamino-6'''-hydroxyneomycin C + acetate

## Reactions in KEGG
- 2'''-N-Acetyl-6'''-deamino-6'''-hydroxyneomycin C + H2O <=> 6'''-Deamino-6'''-hydroxyneomycin C + Acetate (R08901)

## Substrates
- 2'''-acetyl-6'''-deamino-6'''-hydroxyneomycin C; H2O

## Products
- 6'''-deamino-6'''-hydroxyneomycin C; acetate

## Pathways
- Neomycin, kanamycin and gentamicin biosynthesis (map00524)
- Biosynthesis of secondary metabolites (map01110)

This enzyme is 2'''-acetyl-6'''-hydroxyneomycin C deacetylase.
EC 3.5.1.113
Class: Hydrolases > Acting on carbon-nitrogen bonds, other than peptide bonds > In linear amides
Systematic name: 2'''-acetyl-6'''-hydroxyneomycin C hydrolase (acetate-forming)
Also called: neoL (gene name)

## Comment
- Involved in the biosynthetic pathway of aminoglycoside antibiotics of the neomycin family. The enzyme from the bacterium Streptomyces fradiae also catalyses EC 3.5.1.112, 2'-N-acetylparomamine deacetylase.

## Orthologs
- 2'-N-acetylparomamine deacetylase / 2'''-acetyl-6'''-hydroxyneomycin deacetylase (neoL, K17078)

## History
- EC 3.5.1.113 created 2012

## References
- Yokoyama K et al. Involvement of two distinct N-acetylglucosaminyltransferases and a dual-function deacetylase in neomycin biosynthesis. Chembiochem 9:865-9 (2008) PMID:18311744
